# The Eukaryotic Cytochrome b561 (Cytb561) Family (TC 5.B.2)

Transporter Classification Database family. Class 5: Transmembrane Electron Carriers; subclass 5.B: Transmembrane 1-electron transfer carriers. Superfamily: Major Facilitator (MFS) Superfamily. 21 transport systems.

5.B.2.1.1  Cytochrome b561 with an N-terminal cellobiose dehydrogenase (CDH)-like domain and a C-terminal cytb561 - FRRS1-like domain, both containing heme binding sites (Bérczi and Zimányi 2014).
Example: Cytb561 of Bos taurus (P10897) [Animals (and plants)]
Substrates: electron
Protein: CYB561 (P10897) - Transmembrane ascorbate-dependent reductase CYB561 - Bos taurus (Bovine) - 6 TMS - Cytoplasmic vesicle / Multi-pass membrane protein
PMIDs: 2460342

5.B.2.1.2  Tumor suppressor (Tsp10 pending protein)Animals (and plants)Tsp10 of Mus musculus (NP_062694)
Substrates: electron
Protein: Cyb561d2 (Q9WUE3) - Transmembrane reductase CYB561D2 - Mus musculus (Mouse) - 6 TMS - Membrane / Multi-pass membrane protein
PMIDs: 16141072, 15489334

5.B.2.1.3  Duodenyl cytochrome b ferrireductase, Dcytb. Duodenyl L-Ascorbate (in):Fe3+ iron chelate (out) oxidoreduclase. Present in duodenal enterocyte brush boarder membranes (isoform 1); reduces dietary Fe3+ to Fe2+ to facilitate its transport into the mucosal cell. Binds two hemes non-covalently. Induced by iron deficiency. Also expressed in erythrocytes and respiratory epithelia (Lane and Lawen, 2009).
Example: Duodenyl cytochrome b reductase of Homo sapiens (Q53TN4) [Animals (and plants)]
Substrates: electron
Protein: CYBRD1 (Q53TN4) - Plasma membrane ascorbate-dependent reductase CYBRD1 - Homo sapiens (Human) - 6 TMS - Membrane / Multi-pass membrane protein
Structures: 5ZLE, 5ZLG
OMIM: 605745
PMIDs: 11230166, 14702039, 15815621, 15489334, 15338274, 12949720, 18669648, 19673882, 19369195, 19690332, 16521301, 16521311, 16521312, 17087784, 17068337, 16510471, 17081983

5.B.2.1.4  Secretory vesicle-specific (chromafin granule) cytochrome b561 (isoform 2)
Example: Cytochrome b561 of Homo sapiens (P49447) [Animals]
Substrates: electron
Protein: CYB561 (P49447) - Transmembrane ascorbate-dependent reductase CYB561 - Homo sapiens (Human) - 6 TMS - Membrane / Multi-pass membrane protein
OMIM: 600019
PMIDs: 7559396, 14702039, 15489334, 7980462
Pfam: PF03188

5.B.2.1.5  The Lysosomal ascorbate:ferric chelate oxidoreductase, Cytochrome b561 (isoform 3).
Example: Lysosomal cytochrome b561 of Homo sapiens (Q6P1H1) [Animals]
Substrates: electron
Protein: Cyb561a3 (Q6P1H1) - Lysosomal membrane ascorbate-dependent ferrireductase CYB561A3 - Mus musculus (Mouse) - 6 TMS - Late endosome membrane / Multi-pass membrane protein
PMIDs: 16141072, 15489334, 16996694, 16911521
Pfam: PF03188

5.B.2.1.6  Ascorbate-specific transmembrane electron transporter 1 (Cytochrome b561-1; Zmb561; ZCYB) of 236 aas and 6 TMSs. It is a tonoplast ascorbate-dependent monodehydroascorbate reductase (Gradogna et al. 2023). It may traslocate H+ across the membrane (Bérczi et al. 2023).
Example: ZCYB of Zea mays [Plants]
Substrates: hydron, electron
Protein: ZCYB (Q6I681) - Ascorbate-specific transmembrane electron transporter 1 - Zea mays (Maize) - 6 TMS - Membrane / Multi-pass membrane protein
PMIDs: 18937034, 19803484, 19762344
Pfam: PF03188

5.B.2.1.7  Cytochrome b561 ferric reductase (Glanfield et al. 2010).
Example: Cyt b561 of Schistosoma japonicum [Parasitic blood flukes]
Substrates: hydron, electron
Protein: Q5D8X4 - Ferric reductase SjCytb561 - Schistosoma japonicum (Blood fluke) - 6 TMS

5.B.2.1.8  Transmembrane ascorbate:ferrireductase 2, AcyB or Cyb-1 of 230 aas and 6 TMSs. Also called cytochrome b561-1, ArtB561-2.
Example: AcyB of Arabidopsis thaliana
Substrates: iron(3+), L-ascorbate
Protein: CYB561B (Q9SWS1) - Transmembrane ascorbate ferrireductase 2 - Arabidopsis thaliana (Mouse-ear cress) - 6 TMS - Membrane / Multi-pass membrane protein

5.B.2.2.1  Ferric chelate reductase
Example: Ferric chelate reductase of Medicago truncatula [Plants]
Substrates: electron
Protein: G7ZYU6 - Ferric-chelate reductase - Medicago truncatula (Barrel medic) - 5 TMS

5.B.2.2.2  Cytochrome b561 ferric reductase with N-terminal DOMON-related domain (for heme or sugar binding).
Example: Ferric reductase of Arabidopsis thaliana [Plants]
Substrates: electron
Protein: At3g07570 (Q0WRW8) - Cytochrome b561 and DOMON domain-containing protein At3g07570 - Arabidopsis thaliana (Mouse-ear cress) - 6 TMS

5.B.2.2.3  Ferric-chelate reductase 1. Involved in neurotransmitter synthesis and dietary iron uptake. (Picco et al. 2014).
Example: Ferric-chelate reductase 1 homologue of Drosophila melanogaster [Animals]
Substrates: electron
Protein: sdr2 (Q8MSU3) - Ferric reductase 1 - Drosophila melanogaster (Fruit fly) - 6 TMS - Membrane / Multi-pass membrane protein

5.B.2.2.4  Ferric chelate reductase homologue (N-terminus; 5 TMSs; TC# 5.B.2; may reduce Cu2+ to Cu+) fused to a Ctr copper transporter (C-terminus; 3 TMSs; Ctr family, TC# 1.A.56).
Example: Ctr fusion protein of Galdieria sulphuraria [Algae]
Substrates: electron
Protein: Gasu_37680 (M2VZF5) - Copper transporter, Ctr family - Galdieria sulphuraria (Red alga) - 8 TMS

5.B.2.2.5  Uncharacterized protein of 535 aas and 5 C-terminal TMSs with an N-terminal DOMON domain and a C-terminal cytochrome b561 domain.
Example: UP of Chlamydomonas reinhardtii
Substrates: electron
Protein: A8IUR9 - Predicted protein - Chlamydomonas reinhardtii - 5 TMS

5.B.2.2.6  DOMON domain-containing protein FRRS1L precursor of 293 aas and 2 TMSs, one N-terminal and one C-terminal. Loss of Frrs1l disrupts synaptic AMPA receptor function, and results in neurodevelopmental, motor, cognitive and electrographical abnormalities (Stewart et al. 2019). Alternative splicing of the flip/flop cassette and TARP auxiliary subunits engage in a privileged relationship that fine-tunes AMPA receptor gating (Perozzo et al. 2023).
Example: FRRS1L of Mus musculus
Protein: NP_001136437.1 - DOMON domain-containing protein FRRS1L precursor - Mus musculus - 3 TMS

5.B.2.2.7  Cytochrome b561 and DOMON domain-containing protein, At4g12980, of 394 aas and 5 C-terminal TMSs. It may act as a catecholamine-responsive trans-membrane electron transporter (Verelst and Asard 2004). Tonoplast cytochrome b561 is a transmembrane ascorbate-dependent monodehydroascorbate reductase with two heme b groups bound non-covalently. It may be involved in catecholamine biochemistry in plants. It may catalyze transmembrane proton transport (Bérczi et al. 2023). Cytb561 is essential for cellular redox balance and metabolism, facilitating electron transport across membranes and supporting processes such as iron homeostasis, stress defence, and cell wall modifications, highlighting their fundamental role in plant physiology (Tosato et al. 2025).
Example: Cyt b 561 of Arabidopsis thaliana
Substrates: hydron, L-ascorbate
Protein: At4g12980 (Q9SV71) - Cytochrome b561 and DOMON domain-containing protein At4g12980 - Arabidopsis thaliana (Mouse-ear cress) - 5 TMS - Membrane / Multi-pass membrane protein

5.B.2.2.8  
Protein: AIS38966.1

5.B.2.3.1  Uncharacterized protein of 403 aas and 6 TMSs in a 1 (N-termina) plus 5 TMS arrangement.
Example: UP of Setosphaeria turcica (Northern leaf blight fungus) (Exserohilum turcicum)
Substrates: electron
Protein: R0K6W2 - Uncharacterized protein - Setosphaeria turcica (strain 28A) (Northern leaf blight fungus) - 5 TMS

5.B.2.3.2  Uncharacterized protein with an N-terminal TMS followed by a heme binding cytochrome domain of fungal cellubiose dehydrogenases and a C-terminal Cytochrome b-561 / ferric reductase 5 TMS transmembrane domain of 453 aas.
Example: UP of Hypocrea virens (Gliocladium virens) (Trichoderma virens)
Substrates: electron
Protein: G9NAJ2 - Uncharacterized protein - Hypocrea virens (strain Gv29-8 / FGSC 10586) (Gliocladium virens) - 5 TMS

5.B.2.3.3  Uncharacterized putative cellobiose dehydrogenase of 476 aas and 6 (1 + 5) TMSs. These 5 TMSs may be homologous to those of the CBP family (9.B.306), but homology has not been established.
Example: UP of Ophiocordyceps sinensis
Protein: EQK99033.1 - cellobiose dehydrogenase - Ophiocordyceps sinensis CO18 - 5 TMS

5.B.2.3.4  Uncharacterized protein of 563 aas and 6 TMSs in a 1 + 300 residues, largely hydrophilic + 5 TMSs. This protein is homologous to the proteins in the family with TC# 9.B.57.1.1 showing extensive sequence similarity. The latter protein is the Mtp1 protein, essential for conidiation and conidial germination, of 520 aas and 12 TMSs (Lu et al. 2008). It has an N-terminal Cytb561 domain and a Ytp1 C-terminal domain.
Example: UP of Neurospora crassa
Protein: NCU08448 (Q7SC62) - Uncharacterized protein - Neurospora crassa (strain ATCC 24698 / 74-OR23-1A / CBS 708.71 / DSM 1257 / FGSC 987) - 5 TMS

5.B.2.3.5  Uncharacterized protein of 272 aas and 6 TMSs
Example: UP of Glycine soja
Protein: KHN35905 - KHN35905.1 hypothetical protein glysoja_038276 - Glycine soja - 6 TMS